Organism: Homo sapiens
Location: Cytoplasm; Cell junction; Cell junction; synapse; synapse; postsynaptic cell membrane; postsynaptic density
General function: Involved in metabotropic glutamate receptor signaling p
Specific function: Postsynaptic density scaffolding protein. Binds and cross-links cytoplasmic regions of GRM1, GRM5, ITPR1, DNM3, RYR1, RYR2, SHANK1 and SHANK3. By physically linking GRM1 and GRM5 with ER-associated ITPR1 receptors, it aids the coupling of surface receptors to intracellular calcium release. Isoforms can be differently regulated and may play an important role in maintaining the plasticity at glutamatergic synapses
Domains: WH1 (PF00568)

Associated metabolites
Calcium

References
PMID 15489334, PMID 18669648, PMID 19690332, PMID 15057824, PMID 9808458, PMID 10653696

Protein: Homer protein homolog 3 (gene HOMER3, UniProt Q9NSC5, HMDBP07733, locus 19p13.11); also called Homer-3